Reaction: phosphorylated DacB1 + ADP = DacB1 + ATP
Not balanced or not checked.
Compounds:
- phosphorylated DacB1 (MNXM1100275; sabiorkM:31352)
- ADP (MNXM40333; chebi:456216), C10H12N5O10P2, charge -3, SMILES NC1=NC=NC2=C1N=CN2[C@@H]1O[C@H](COP(=O)([O-])OP(=O)([O-])[O-])[C@@H](O)[C@H]1O
- DacB1 (MNXM1100276; sabiorkM:31353)
- ATP (MNXM3; chebi:30616), C10H12N5O13P3, charge -4, SMILES NC1=NC=NC2=C1N=CN2[C@@H]1O[C@H](COP(=O)([O-])OP(=O)([O-])OP(=O)([O-])[O-])[C@@H](O)[C@H]1O

The same reaction in each source database:
- SABIO-RK: ATP + DacB1 = ADP + phosphorylated DacB1

Names: non-specific serine/threonine protein kinase
EC numbers: 2.7.11.1 (non-specific serine/threonine protein kinase)
Source identifiers: SABIO-RK 15243
MetaNetX MNXR173014
